Relations of Homo sapiens ATP2A2 in PhosphoSitePlus, through Pathway Commons

ATP2A2 has its phosphorylation controlled by GSK3B [PMID 15302935, 18452278, 18578522, 18669648, 18691976, 19415658 and 36 more].